# The Transmembrane PrsW Protease (PrsW) Family (TC 9.B.217)

Transporter Classification Database family. Class 9: Incompletely Characterized Transport Systems; subclass 9.B: Putative transport proteins. Superfamily: CAAX Superfamily.

The Transmembrane PrsW Protease (PrsW) Family

The activation of the RNA polymerase sigma factor sigmaW in Bacillus subtilis is regulated by intramembrane proteolysis by a PrsW protease (Ellermeier and Losick 2006). SigmaW is activated by proteolytic destruction of the membrane-bound anti-sigmaW factor RsiW in response to antimicrobial peptides and other agents that damage the cell envelope. RsiW is destroyed by successive proteolytic events known as Site-1 and Site-2 cleavage. Site-2 cleavage is mediated by a member of the SpoIVFB-S2P family of intramembrane-acting metalloproteases, but the protease responsible for Site-1 cleavage is by PrsW (annotated YpdC) that is both necessary and sufficient for Site-1 cleavage of RsiW. Ellermeier and Losick 2006 identified residues important for proteolysis and a cluster of acidic residues involved in sensing antimicrobial peptides and cell envelope stress. Another membrane protease, RasP, when defective, causes defects in competence development, protein secretion and membrane protein production (Zweers et al. 2012). σV activation in B. subtilis is controlled by regulated intramembrane proteolysis and requires the site 2 protease RasP (Hastie et al. 2013). RasP, an intramembrane metalloprotease of Bacillus subtilis, cleaves both the stress response anti-sigma factors RsiW and RsiV as well as the cell division protein FtsL, and remnant signal peptides, within their transmembrane segments (Parrell et al. 2017). PrsW likely regulates the activation of the ECF σ factor CsfT in Clostridium difficile and controls the resistance of C. difficile to antimicrobial peptides (Ho and Ellermeier 2011). In Staphylococcus aureus, PrsS, a homologue of PrsW, and σS together mediate virulence and resistance to DNA damage and cell wall-targeting antibiotics via a common pathway (Krute et al. 2015).

PrsW proteases, the DUF2324 family and the γ-secretase subunit APH-1 proteins share four predicted core transmembrane segments and possess similar yet distinct sets of sequence motifs (Pei et al. 2011). Remote similarity between APH-1 and membrane proteases sheds light on APH-1's evolutionary origin and raises the possibility that APH-1 may possess proteolytic activity in the current or ancestral form of γ-secretase.

The second sub-family in this family consists of DUF368 proteins and is only distantly related to the first sub-family. Precursors of peptidoglycan (PG) and other cell surface glycopolymers are synthesized in the cytoplasm and then delivered across the cell membrane bound to the recyclable lipid carrier undecaprenyl phosphate (C55-P). The transporter protein(s) that return C55-P to the cytoplasmic face of the cell membrane have been elusive. Sit et al. 2022 identified the DUF368-containing and DedA transmembrane protein families as candidate C55-P translocases. Gram-negative and -positive bacteria lacking their cognate DUF368-containing protein exhibited alkaline-dependent cell wall and viability defects, along with increased cell surface C55-P levels. pH-dependent synthetic genetic interactions between DUF368-containing proteins and DedA family members suggested that the putative C55-P transporter usage is dynamic and modulated by environmental inputs. C55-P transporter activity was required by the cholera pathogen for growth and cell shape maintenance in the intestine. Sit et al. 2022 proposed that conditional transporter reliance provides resilience in lipid carrier recycling, bolstering microbial fitness within and outside of the host.